Organism: Burkholderia vietnamiensis G4
Source: RegPrecise 3
Regulator type: Transcription factor
Size: 1 genes in 1 operons
Method: comparative genomics reconstruction; positions are relative to the first gene's start codon

Regulated operons:
Operon PF00583
  Site: CGTGGCACCAT-(13)-TCTGGCGCTTT-(2)-ATGGTACCTCG at -117 (score 14.6)
  PF00583 (Bcep1808_5060): GCN5-related N-acetyltransferase

Regulon: PdxW regulon
Biological process: Pyridoxine/pyridoxal homeostasis
Effector: Pyridoxal-5-phosphate
Regulator family: GntR/MocR
Regulator locus tag: Bcep1808_5059
Regulog: PdxW - Burkholderia
